flavunoidine biosynthetic gene cluster (FunBGCs FBGC00377)

Organism: Aspergillus flavus NRRL 3357
Core enzymes: NRPS, TC (Class1), TC (Tri5)

Genes, in cluster order
- flvA (G4B84_005461; XP_041145129.1): PLP-containing enzyme/2OG-Fe(II)-dependent dioxygenase FlvA
- flvB (G4B84_005462; XP_041145130.1): short-chain dehydrogenase/reductase FlvB
- flvC (G4B84_005463; XP_041145131.1): cytochrome P450 monooxygenase FlvC
- flvD (G4B84_005463; XP_041145131.1): cytochrome P450 monooxygenase FlvD
- flvE (G4B84_005464; XP_041145132.1): terpene synthase FlvE
- flvF (G4B84_005465; XP_041145133.1): terpene cyclase FlvF
- flvG (G4B84_005466; XP_041145134.1): decarboxylase FlvG
- flvH (G4B84_005467; XP_041145135.1): methyltransferase FlvH
- flvI (G4B84_005468; XP_041145136.1): nonribosomal peptide synthetase FlvI

References: PMID 31885262, doi:10.1021/jacs.9b13046